Solute carrier family 13 (Sodium-dependent dicarboxylate transporter), member 3 (gene SLC13A3, UniProt A1A4I3, BMDBP02143)

Organism: Bos taurus
Type: enzyme
General function: Inorganic ion transport and metabolism

Associated metabolites
Sodium; Malonic acid